SynGO synapse annotation of Vps26b
Organism: Mus musculus
Type: Gene Ontology causal activity model
Rationale: Fig 4C shows that reexpression of GFP-VPS26B in VPS26B knock-out neurons the GFP signal overlaps with membrane GluA1 staining, indicating that VPS26B can be localized at (post)synaptic sites. Fig 2A, C shows colocalization of endogenous VPS26B with somatodendritic early endosome marker EEA1 and recycling endosome markers Syntaxin13 and pulse-chase transferrin. Fig 2B and Fig S3 confirm these results at the ultrastructural level using immunogold immuno-EM. Experimental description: p-Lenti-C-mGFP VPS26b OriGene Technologies, Inc. Cat#MR204988L4 Form OriGene: Lenti ORF clone of Vps26b (mGFP-tagged) - Mouse vacuolar protein sorting 26 homolog B (yeast) (Vps26b) Rabbit polyclonal anti-GluA1 C-terminus MilliporeSigma Cat#AB1504; RRID: AB_2113602 Rabbit polyclonal anti-VPS26b Novus Biologicals Cat#NBP1-92575 Rabbit polyclonal anti-Syntaxin13 Synaptic Systems Cat#110 133; Goat polyclonal anti-EEA1 Santa Cruz Biotechnology, Inc. Cat#sc-6415;
Gene products: Vps26b

Annotated activities:
1. activity of Vps26b [PMID 34965419]
   occurs in: postsynaptic recycling endosome (part of glutamatergic synapse (part of hippocampal formation)) [PMID 34965419]